Loracarbef Predicted Metabolism Pathway new (PW176083)

Organism: Homo sapiens
Category: Metabolic

Summary
Metabolites of Loracarbef are predicted with biotransformer.

Proteins
Cytochrome P450 3A4 (CYP3A4, P08684)

Compounds and other labels in the diagram
Liver; Loracarbef

References
PMID 35536252